Reaction: 2 H+ + 2 NADPH + O2 + Apigenin <-> H2O + 2 NADP+ + 2-Hydroxy-2,3-dihydrogenistein (SABIO-RK)